# NRP1+PLXNA4
Organism: Homo sapiens

Ligands in cell-cell communication lists:
- SEMA3A (Semaphorin-3A): listed by CellChatDB (via LIANA), CellChatDB v2, CellPhoneDB (via LIANA), CellPhoneDB v5, Cellinker (via LIANA), ICELLNET (via LIANA), ICELLNET v2, LIANA consensus, OmniPath ligrecextra; SEMA3 signalling; secreted signaling; Signaling by Semaphorin; ligand-receptor; Semaphorin; PMID 27533782, 22325954, 20026901, 19887479, 26633812, 10934324, 10520994, 21059704, 15721238
- SEMA3B (Semaphorin-3B): listed by CellChatDB (via LIANA), CellChatDB v2, Cellinker (via LIANA), LIANA consensus; SEMA3 signalling; secreted signaling; PMID 27533782
- SEMA3D (Semaphorin-3D): listed by CellChatDB (via LIANA), CellChatDB v2, Cellinker (via LIANA), LIANA consensus; SEMA3 signalling; secreted signaling; PMID 27533782
- SEMA4A (Semaphorin-4A): listed by CellChatDB (via LIANA), CellChatDB v2, Cellinker (via LIANA), LIANA consensus; SEMA4 signalling; cell-cell contact; PMID 27533782
- SEMA3C (Semaphorin-3C): listed by CellChatDB (via LIANA), CellChatDB v2, LIANA consensus; SEMA3 signalling; secreted signaling; PMID 27533782